A compound

[Properties]
- Formula: C18H22O11
- Exact mass: 414.1162
- Mol weight: 414.36

[Reactions]
- Geniposidic acid <=> this compound (R05900)

[Pathways]
- Monoterpenoid biosynthesis (map00902)
- Biosynthesis of secondary metabolites (map01110)

[Classification]
- Phytochemical compounds > Terpenoids > Monoterpenoids (C10) > Iridoids
- Glycosides > O-glycosides > Iridoid glycosides

This compound is Asperuloside.
KEGG compound C09769

[Cross-references]
- CAS: 14259-45-1
- PubChem: 11957
- ChEBI: 2881
- KNApSAcK: C00003072
- J-GLOBAL: J15.445H
